Organisms with evidence: Populus trichocarpa, Zea mays, Arabidopsis thaliana, Pisum sativum
Source: PlantCyc 17.0

Reactions in order:
1. ent-kaurene + dioxygen + a reduced [NADPH-hemoprotein reductase] => ent-kaurenol + H2O + an oxidized [NADPH-hemoprotein reductase] (EC 1.14.13.78)
   enzyme: ent-kaurene oxidase [Arabidopsis thaliana], encoded by GA3 (AT5G25900); evidence: PMID 11722763, 9671797, 9952446. Note: The Arabidopsis GA3 gene was expressed in yeast and shown to encode for an enzyme (KO, ent-kaurene oxidase) catalyzing the three steps of the gibberellin biosynthesis pathway from ent-kaurene to ent-kaurenoic acid (KA). Those three steps, involving the sequential triple hydroxylation of the same carbon position (C-19 methyl group), go as follows: ent-kaurene to ent-kaurenol (step1) to ent-kaurenal (step2) to KA (step3).
   enzyme: ent-kaur-16-ene oxidase [Pisum sativum], encoded by KO1; evidence: PMID 14988475. Note: The Pisum sativum KO1 gene encodes a protein with ent-kaurene oxidase activity, as was shown by heterologously expressing the gene in Saccharomyces cerevisiae. Three dawrf mutant plants with defects in the PsKO1 gene have been isolated: lh-1, lh-2 and lh-3.
2. ent-kaurenol + a reduced [NADPH-hemoprotein reductase] + dioxygen => ent-kaurenal + an oxidized [NADPH-hemoprotein reductase] + H2O (EC 1.14.13.78)
   enzyme: ent-kaurene oxidase [Arabidopsis thaliana], encoded by GA3 (AT5G25900); evidence: PMID 11722763, 9671797, 9952446. Note: The Arabidopsis GA3 gene was expressed in yeast and shown to encode for an enzyme (KO, ent-kaurene oxidase) catalyzing the three steps of the gibberellin biosynthesis pathway from ent-kaurene to ent-kaurenoic acid (KA). Those three steps, involving the sequential triple hydroxylation of the same carbon position (C-19 methyl group), go as follows: ent-kaurene to ent-kaurenol (step1) to ent-kaurenal (step2) to KA (step3).
   enzyme: ent-kaur-16-en-19-ol oxidase [Pisum sativum], encoded by KO1; evidence: PMID 14988475. Note: The Pisum sativum KO1 gene encodes a protein with ent-kaurene oxidase activity, as was shown by heterologously expressing the gene in Saccharomyces cerevisiae. Three dawrf mutant plants with defects in the PsKO1 gene have been isolated: lh-1, lh-2 and lh-3.
3. ent-kaurenal + a reduced [NADPH-hemoprotein reductase] + dioxygen => ent-kaur-16-en-19-oate + an oxidized [NADPH-hemoprotein reductase] + H2O + H+ (EC 1.14.13.78)
   enzyme: ent-kaurene oxidase [Arabidopsis thaliana], encoded by GA3 (AT5G25900); evidence: PMID 11722763, 9671797, 9952446. Note: The Arabidopsis GA3 gene was expressed in yeast and shown to encode for an enzyme (KO, ent-kaurene oxidase) catalyzing the three steps of the gibberellin biosynthesis pathway from ent-kaurene to ent-kaurenoic acid (KA). Those three steps, involving the sequential triple hydroxylation of the same carbon position (C-19 methyl group), go as follows: ent-kaurene to ent-kaurenol (step1) to ent-kaurenal (step2) to KA (step3).
   enzyme: ent-kaur-16-en-19-al oxidase [Pisum sativum], encoded by KO1; evidence: PMID 14988475. Note: The Pisum sativum KO1 gene encodes a protein with ent-kaurene oxidase activity, as was shown by heterologously expressing the gene in Saccharomyces cerevisiae. Three dawrf mutant plants with defects in the PsKO1 gene have been isolated: lh-1, lh-2 and lh-3.
4. ent-kaur-16-en-19-oate + dioxygen + a reduced [NADPH-hemoprotein reductase] => ent-7α-hydroxykaur-16-en-19-oate + H2O + an oxidized [NADPH-hemoprotein reductase] (EC 1.14.13.79)
   enzyme: ent-kaurenoate oxidase [Arabidopsis thaliana], encoded by KAO2 (AT2G32440); evidence: PMID 11172076. Note: The Arabidopsis KAO2 gene was expressed in yeast and shown to encode for an enzyme (KAO, ent-kaurenoic acid oxidase) catalyzing the three steps of the gibberellin biosynthesis pathway from ent-kaurenoic acid (KA) to GA12. Those three steps, involving the sequential triple hydroxylation at carbon positions C-7 and C-6, go as follows: KA to ent-7α-hydroxy kaurenoic acid (7OH-KA) (step1) to GA12-aldehyde (step2) to GA12 (step3). KAO2, heterologously expressed in yeast was shown to convert KA to 7OH-KA and GA12; GA12-aldehyde was not detected. This C-7 oxidase belongs to the superfamily of CYP88A cytochrome P450s. The enzyme has not been purified to homogeneity for kinetic studies.
   enzyme: ent-kaurenoic acid oxidase [Zea mays], encoded by Zm00001d045563; evidence: PMID 7549486, 11172076. Note: Functional assignment is based on bioassays of d3 mutants indicating block in early GA synthesis and subsequently, the similarity to well-characterized orthologs in barley and Arabidopsis
   enzyme: ent-kaurenoate oxidase [Pisum sativum], encoded by KAO1; evidence: PMID 12529541. Note: The Pisum sativum KAO1 gene was expressed in the yeast Saccharomyces cerevisiae and was shown to encode for a protein with ent-kaurenoate oxidase activity able to catalyze the three consecutive steps of conversion of ent-kaurenoic acid to GA12 via the intermediates ent-7α-hydroxykaurenoic acid and GA12-aldehyde (both of which were detected). Although both of these intermediates could also be converted to the final product GA12, the conversion was achieved with a lesser efficiency than when ent-kaurenoic acid was used as substrate. Two additional compounds were detected in the reaction medium: 7β-hydroxy-kaurenolide and ent-6α,7α-dihydroxykaurenoic acid. A five base-pair deletion in the KAO1 gene segregates with the dwarf mutant phenotype of na plants.
   enzyme: ent-kaurenoate oxidase [Pisum sativum], encoded by KAO2; evidence: PMID 12529541. Note: The Pisum sativum KAO2 gene was expressed in the yeast Saccharomyces cerevisiae and was shown to encode for a protein with ent-kaurenoate oxidase activity able to catalyze the three consecutive steps of conversion of ent-kaurenoic acid to GA12 via the intermediates ent-7α-hydroxykaurenoic acid and GA12-aldehyde (both of which were detected). Although both of these intermediates could also be converted to the final product GA12, the conversion was achieved with a lesser efficiency than when ent-kaurenoic acid was used as substrate. Two additional compounds were detected in the reaction medium: 7β-hydroxy-kaurenolide and ent-6α,7α-dihydroxykaurenoic acid. The PsKAO2 protein appears to be more active then PsKAO1 at least when heterologously expressed in yeast. Moreover, PsKAO2 could convert stachenoic acid and trachylobanic acid to their ent-7α-hydroxy- and ent-6α,7α-dihydroxy- forms, which PsKAO1 did not achieve.
   enzyme: ent-kaurenoate oxidase [Arabidopsis thaliana], encoded by KAO1 (AT1G05160); evidence: PMID 11172076. Note: The Arabidopsis KAO1 gene was expressed in yeast and shown to encode for an enzyme (KAO, ent-kaurenoic acid oxidase) catalyzing the three steps of the gibberellin biosynthesis pathway from ent-kaurenoic acid to GA12. Those three steps, involving the sequential triple hydroxylation at carbon positions C-7 and C-6, go as follows: KA to ent-7α-hydroxy kaurenoic acid (7OH-KA) (step1) to GA12-aldehyde (step2) to GA12 (step3). KAO1, heterologously expressed in yeast was shown to convert KA to 7OH-KA and GA12; GA12-aldehyde was not detected but, when used as a substrate, was converted to GA12. This C-7 enzyme belongs to the superfamily of CYP88A cytochrome P450s. The enzyme has not been purified to homogeneity for kinetic studies.
5. ent-7α-hydroxykaur-16-en-19-oate + a reduced [NADPH-hemoprotein reductase] + dioxygen => gibberellin A12-aldehyde + an oxidized [NADPH-hemoprotein reductase] + H2O (EC 1.14.13.79)
   enzyme: ent-kaurenoate oxidase [Arabidopsis thaliana], encoded by KAO2 (AT2G32440); evidence: PMID 11172076. Note: The Arabidopsis KAO2 gene was expressed in yeast and shown to encode for an enzyme (KAO, ent-kaurenoic acid oxidase) catalyzing the three steps of the gibberellin biosynthesis pathway from ent-kaurenoic acid (KA) to GA12. Those three steps, involving the sequential triple hydroxylation at carbon positions C-7 and C-6, go as follows: KA to ent-7α-hydroxy kaurenoic acid (7OH-KA) (step1) to GA12-aldehyde (step2) to GA12 (step3). KAO2, heterologously expressed in yeast was shown to convert KA to 7OH-KA and GA12; GA12-aldehyde was not detected. This C-7 oxidase belongs to the superfamily of CYP88A cytochrome P450s. The enzyme has not been purified to homogeneity for kinetic studies.
   enzyme: ent-kaurenoic acid oxidase [Zea mays], encoded by Zm00001d045563; evidence: PMID 7549486, 11172076. Note: Functional assignment is based on bioassays of d3 mutants indicating block in early GA synthesis and subsequently, the similarity to well-characterized orthologs in barley and Arabidopsis
   enzyme: ent-kaurenoate oxidase [Pisum sativum], encoded by KAO1; evidence: PMID 12529541. Note: The Pisum sativum KAO1 gene was expressed in the yeast Saccharomyces cerevisiae and was shown to encode for a protein with ent-kaurenoate oxidase activity able to catalyze the three consecutive steps of conversion of ent-kaurenoic acid to GA12 via the intermediates ent-7α-hydroxykaurenoic acid and GA12-aldehyde (both of which were detected). Although both of these intermediates could also be converted to the final product GA12, the conversion was achieved with a lesser efficiency than when ent-kaurenoic acid was used as substrate. Two additional compounds were detected in the reaction medium: 7β-hydroxy-kaurenolide and ent-6α,7α-dihydroxykaurenoic acid. A five base-pair deletion in the KAO1 gene segregates with the dwarf mutant phenotype of na plants.
   enzyme: ent-kaurenoate oxidase [Pisum sativum], encoded by KAO2; evidence: PMID 12529541. Note: The Pisum sativum KAO2 gene was expressed in the yeast Saccharomyces cerevisiae and was shown to encode for a protein with ent-kaurenoate oxidase activity able to catalyze the three consecutive steps of conversion of ent-kaurenoic acid to GA12 via the intermediates ent-7α-hydroxykaurenoic acid and GA12-aldehyde (both of which were detected). Although both of these intermediates could also be converted to the final product GA12, the conversion was achieved with a lesser efficiency than when ent-kaurenoic acid was used as substrate. Two additional compounds were detected in the reaction medium: 7β-hydroxy-kaurenolide and ent-6α,7α-dihydroxykaurenoic acid. The PsKAO2 protein appears to be more active then PsKAO1 at least when heterologously expressed in yeast. Moreover, PsKAO2 could convert stachenoic acid and trachylobanic acid to their ent-7α-hydroxy- and ent-6α,7α-dihydroxy- forms, which PsKAO1 did not achieve.
   enzyme: ent-kaurenoate oxidase [Arabidopsis thaliana], encoded by KAO1 (AT1G05160); evidence: PMID 11172076. Note: The Arabidopsis KAO1 gene was expressed in yeast and shown to encode for an enzyme (KAO, ent-kaurenoic acid oxidase) catalyzing the three steps of the gibberellin biosynthesis pathway from ent-kaurenoic acid to GA12. Those three steps, involving the sequential triple hydroxylation at carbon positions C-7 and C-6, go as follows: KA to ent-7α-hydroxy kaurenoic acid (7OH-KA) (step1) to GA12-aldehyde (step2) to GA12 (step3). KAO1, heterologously expressed in yeast was shown to convert KA to 7OH-KA and GA12; GA12-aldehyde was not detected but, when used as a substrate, was converted to GA12. This C-7 enzyme belongs to the superfamily of CYP88A cytochrome P450s. The enzyme has not been purified to homogeneity for kinetic studies.
6. gibberellin A12-aldehyde + a reduced [NADPH-hemoprotein reductase] + dioxygen => gibberellin A12 + an oxidized [NADPH-hemoprotein reductase] + H2O + H+ (EC 1.14.13.79)
   enzyme: ent-kaurenoate oxidase [Arabidopsis thaliana], encoded by KAO2 (AT2G32440); evidence: PMID 11172076. Note: The Arabidopsis KAO2 gene was expressed in yeast and shown to encode for an enzyme (KAO, ent-kaurenoic acid oxidase) catalyzing the three steps of the gibberellin biosynthesis pathway from ent-kaurenoic acid (KA) to GA12. Those three steps, involving the sequential triple hydroxylation at carbon positions C-7 and C-6, go as follows: KA to ent-7α-hydroxy kaurenoic acid (7OH-KA) (step1) to GA12-aldehyde (step2) to GA12 (step3). KAO2, heterologously expressed in yeast was shown to convert KA to 7OH-KA and GA12; GA12-aldehyde was not detected. This C-7 oxidase belongs to the superfamily of CYP88A cytochrome P450s. The enzyme has not been purified to homogeneity for kinetic studies.
   enzyme: ent-kaurenoic acid oxidase [Zea mays], encoded by Zm00001d045563; evidence: PMID 7549486, 11172076. Note: Functional assignment is based on bioassays of d3 mutants indicating block in early GA synthesis and subsequently, the similarity to well-characterized orthologs in barley and Arabidopsis
   enzyme: ent-kaurenoate oxidase [Pisum sativum], encoded by KAO1; evidence: PMID 12529541. Note: The Pisum sativum KAO1 gene was expressed in the yeast Saccharomyces cerevisiae and was shown to encode for a protein with ent-kaurenoate oxidase activity able to catalyze the three consecutive steps of conversion of ent-kaurenoic acid to GA12 via the intermediates ent-7α-hydroxykaurenoic acid and GA12-aldehyde (both of which were detected). Although both of these intermediates could also be converted to the final product GA12, the conversion was achieved with a lesser efficiency than when ent-kaurenoic acid was used as substrate. Two additional compounds were detected in the reaction medium: 7β-hydroxy-kaurenolide and ent-6α,7α-dihydroxykaurenoic acid. A five base-pair deletion in the KAO1 gene segregates with the dwarf mutant phenotype of na plants.
   enzyme: ent-kaurenoate oxidase [Pisum sativum], encoded by KAO2; evidence: PMID 12529541. Note: The Pisum sativum KAO2 gene was expressed in the yeast Saccharomyces cerevisiae and was shown to encode for a protein with ent-kaurenoate oxidase activity able to catalyze the three consecutive steps of conversion of ent-kaurenoic acid to GA12 via the intermediates ent-7α-hydroxykaurenoic acid and GA12-aldehyde (both of which were detected). Although both of these intermediates could also be converted to the final product GA12, the conversion was achieved with a lesser efficiency than when ent-kaurenoic acid was used as substrate. Two additional compounds were detected in the reaction medium: 7β-hydroxy-kaurenolide and ent-6α,7α-dihydroxykaurenoic acid. The PsKAO2 protein appears to be more active then PsKAO1 at least when heterologously expressed in yeast. Moreover, PsKAO2 could convert stachenoic acid and trachylobanic acid to their ent-7α-hydroxy- and ent-6α,7α-dihydroxy- forms, which PsKAO1 did not achieve.
   enzyme: ent-kaurenoate oxidase [Arabidopsis thaliana], encoded by KAO1 (AT1G05160); evidence: PMID 11172076. Note: The Arabidopsis KAO1 gene was expressed in yeast and shown to encode for an enzyme (KAO, ent-kaurenoic acid oxidase) catalyzing the three steps of the gibberellin biosynthesis pathway from ent-kaurenoic acid to GA12. Those three steps, involving the sequential triple hydroxylation at carbon positions C-7 and C-6, go as follows: KA to ent-7α-hydroxy kaurenoic acid (7OH-KA) (step1) to GA12-aldehyde (step2) to GA12 (step3). KAO1, heterologously expressed in yeast was shown to convert KA to 7OH-KA and GA12; GA12-aldehyde was not detected but, when used as a substrate, was converted to GA12. This C-7 enzyme belongs to the superfamily of CYP88A cytochrome P450s. The enzyme has not been purified to homogeneity for kinetic studies.

Genes (5): GA3, KO1, KAO2, Zm00001d045563, KAO1

Pathway name: gibberellin A₁₂ biosynthesis

Identifier: PWY-5034
Pathway class: Gibberellin and Gibberellin Precursor Biosynthesis
Part of: superpathway of gibberellin biosynthesis; superpathway of gibberellin GA₁₂ biosynthesis
Linked pathways: gibberellin A12 -> gibberellin biosynthesis I (non C-3, non C-13 hydroxylation) -> gibberellin biosynthesis II (early C-3 hydroxylation) -> gibberellin biosynthesis III (early C-13 hydroxylation); ent-kaurene -> ent-kaurene biosynthesis I
Expected taxonomic range: Viridiplantae
References: PMID 12805613, 16236158

Summary:
General information: The conversion of ent-kaurene into GA12 is the second step in the gibberellin biosynthesis pathway. In higher plants, this process occurs in the endoplasmic reticulum. This conversion requires six oxidation steps performed by two multifunctional enzymes: ent-kaurene oxidase, a membrane-associated cytochrome P450 monooxygenase and ent-kaurenoic acid oxidase another P450. The former catalyzes the sequential oxidation of the C-19 methyl group of ent-kaurene via the alcohol and the aldehyde to the carboxylic acid ent-kaurenoic acid; the latter catalyzes the triple oxidation of ent-kaurenoic acid first on C-7, then on C-6 (this step involves the contraction of ring B from six C atoms to five, thereby transforming the ent-kaurane carbon skeleton to the ent-gibberellane structure) and C-7 again to form GA12. GA12 is a branch point gibberellin in higher plants, further undergoing various oxidations and cyclizations to form the whole spectrum of gibberellins.
